MNXR205857: reaction in the MetaNetX namespace

Reaction: hydrogencarbonate [side 1] + Isocholate [side 2] = hydrogencarbonate [side 2] + Isocholate [side 1]
Mass and charge balanced. Transport between compartments.
Compounds:
- hydrogencarbonate (MNXM1094693; chebi:17544), CHO3, charge -1, SMILES [H]OC(=O)[O-]
- Isocholate (MNXM1560633; vmhM:isochol), C24H40O4, charge 0, SMILES C[C@H](CCC(=O)O)[C@H]1CC[C@H]2C3[C@H](O)C[C@@H]4C[C@@H](O)CCC4(C)[C@H]3CCC12C

The same reaction in each source database:
- VMH ISOCHOLt: Bicarbonate [cytosol] + Isocholate [extracellular] => Bicarbonate [extracellular] + Isocholate [cytosol]
